SSR1 (Homo sapiens): relations recorded in Comparative Toxicogenomics Database
This database curates links between chemicals and genes. Its gene-to-gene pairs are inferred by rule, often only because both genes are linked to the same chemical, so the cited papers may not show a direct effect.

SSR1 has its expression controlled by FGF2 [PMID 37664457]; NOG [PMID 27188386].
SSR1 is affected by 17beta-hydroxy-5alpha-androstan-3-one [PMID 29581250]; 4,4'-sulfonyldiphenol [PMID 25912373, 31601247, 34186270]; Arsenic [PMID 31739468]; Bisphenol B [PMID 34186270]; CH-223191 [PMID 28655636]; FR900359 [PMID 37730182]; FREE Fe [PMID 31739468]; Iron [PMID 31739468]; N(alpha)-methyl-L-tryptophan [PMID 31054353]; Resveratrol [PMID 23557933]; Salinomycin [PMID 19682730]; acrolein [PMID 32699268]; all-trans-retinoic acid [PMID 15498508]; alpha-pinene [PMID 32699268]; antimycin A [PMID 33512557]; aristolochic acid A [PMID 33212167]; benzo[a]pyrene [PMID 27901495]; bisphenol A [PMID 21786754, 30903817, 32145629, 34186270]; bisphenol F [PMID 34186270]; carbamazepine [PMID 25979313]; cisplatin [PMID 27594783]; cobalt dichloride [PMID 19320972, 19376846]; copper(II) sulfate [PMID 19549813]; cyclosporin A [PMID 19770486, 20106945, 21632981, 25562108, 27989131]; deguelin [PMID 33512557].
SSR1 is affected by diuron [PMID 35967413]; dorsomorphin [PMID 27188386]; doxorubicin [PMID 29803840, 30261314]; genistein [PMID 26865667]; hydralazine [PMID 17183730]; ivermectin [PMID 32959892]; methylmercury chloride [PMID 23179753]; nickel atom [PMID 25583101]; ozone [PMID 32699268]; phenylmercury acetate [PMID 26272509, 27188386]; polychlorobiphenyl [PMID 21334430]; ribonucleotide; tamibarotene [PMID 15498508]; tebufenpyrad [PMID 33512557]; temozolomide [PMID 31758290]; testosterone [PMID 33359661]; theophylline [PMID 16083514]; trichostatin A [PMID 24935251]; tunicamycin [PMID 22378314]; valproic acid [PMID 17183730, 23179753, 24935251, 25979313, 26272509, 27188386 and 1 more]; volatile organic compound [PMID 32699268].